Pathway figure: Inhibition of tRNA synthetases restores glutathione from the effects of cystine deprivation in ferroptosis
Paper: tRNA synthase suppression activates de novo cysteine synthesis to compensate for cystine and glutathione deprivation during ferroptosis. Kenichi Shimada, et al. Mol Cell Oncol. 2016 Mar;3(2):e1091059. PMC4905397, F1
Candidate Homo sapiens genes, from OCR of the figure and alias matching: MT-TA, ATF4, GPX4

Caption: Inhibition of tRNA synthetases restores glutathione from the effects of cystine deprivation in ferroptosis. Ferroptosis-susceptible cells rely on cystine uptake as the primary source of cysteine. However, tRNA synthetase (ARS) inhibition can activate the transsulfuration pathway to synthesize cysteine. The dashed arrow indicates the hypothetical mechanism by which ATF4 activates the transsulfuration pathway through ARS inhibition. Compounds in green indicate ferroptosis inducers targeting different points. ARS, tRNA synthetase; ATF4, activating transcription factor 4; BSO, buthionine sulfoximine; Cys-Cys, cystine; GPX4, glutathione peroxidase 4; Met, methionine; Ser, serine.
